Automatic matches of the figure's words to Homo sapiens gene names (unchecked): XPC, XPA, ATR, TOPBP1, ATRIP, TIPIN, TIMELESS

Caption: Schematic of nucleotide excision repair and the ATR-CHK1-mediated DNA damage checkpoint. (A) In nucleotide excision repair, UV photoproducts (denoted by T<>T and yellow triangles) are initially sensed through either the XPC-dependent global genome repair pathway or the CSA/CSB-dependent transcription-coupled repair pathway. Regardless of the mode of damage recognition, the TFIIH, RPA, and XPA function to verify the presence of the lesion and promote the assembly of the active repair machinery. The subsequent recruitment and incisions by the XPF and XPG endonucleases generate a ~30-nt-long excision gap and a small (~30-nt-long), excised, damage-containing DNA oligonucleotide (sedDNA). Filling in of the gap by a DNA polymerase and ligase and degradation of the sedDNA completes the repair reaction. (B) Unfilled excision gaps and DNA polymerase stalling at UV lesions generate regions of ssDNA that become bound by RPA and dsDNA/ssDNA primer-template junctions. These structures lead to the assembly of an active ATR-CHK1 signaling complex comprised of the RHINO-9-1-1 clamp and the ATR-activator TopBP1. In addition, RPA promotes the recruitment of the adaptor proteins Timeless-Tipin and Claspin, which function to specifically allow ATR to phosphorylate CHK1. The activation of these kinases leads to phosphorylation of a multiple downstream targets, many of which transiently prevent DNA synthesis in cells with UV-induced DNA damage.
Paper: Impact of Age and Insulin-Like Growth Factor-1 on DNA Damage Responses in UV-Irradiated Human Skin. Michael G. Kemp, et al. Molecules. 2017 Mar;22(3):356. PMC5432641, F2
Pathway figure: Nucleotide excision repair and the ATR-CHK1-mediated DNA damage checkpoint
